Inspection of the individual GOs revealed additional insight in the complexity of energy metabolism in P
The genome, transcriptome, and proteome of the fish parasite Pomphorhynchus laevis (Acanthocephala). Katharina Mauer, et al. PLoS One. 2020;15(6):e0232973. PMC7310846, F5

Inspection of the individual GOs revealed additional insight in the complexity of energy metabolism in P. laevis. Amongst others, Trinotate associated many P. laevis transcripts directly (without parent terms) with corresponding GO terms (), including genes like Fat storage-inducing transmembrane protein and Long-chain fatty acid transport protein 4. In addition, there were many GOs referring to coenzyme A, which is commonly known to transfer carbons into the Krebs cycle. Pomphorhynchus laevis should additionally be capable of lactic acid fermentation (), just as reported for Moniliformis dubius []. However, with only a single P. laevis transcript pointing to such an engagement (see : D-lactate dehydrogenase), the pathway should be of less significance than in platyhelminths, which have a high number of lactate dehydrogenase genes []. Furthermore, the annotation of acetyl-coenzyme A synthetase could point to the excretion of acetate, which before was observed in the archiacanthocephalan M. dubius [] and other parasitic taxa [].
